# C1y-C8x:O1a-*:C1y+C2x-C8y+C8x; C1y-C8y:*-*:C1y+C2y+O1a-C8x+C8y+O1a
KEGG reaction class RC01414 (atom-type changes at the reaction centre, the different atoms and the matched atoms)

Substrate-product pairs:
* 3,4-Dihydroxy-3,4-dihydro-9-fluorenone / 4-Hydroxy-9-fluorenone

Reactions:
* 3,4-Dihydroxy-3,4-dihydro-9-fluorenone <=> 4-Hydroxy-9-fluorenone + H2O (R05543)

Pathways:
* Polycyclic aromatic hydrocarbon degradation (rn00624)
* Microbial metabolism in diverse environments (rn01120)
